Possible Homo sapiens genes, matched automatically to the figure's text: WNT3, WNT5A, WNT6, WNT4, WNT1, WNT5B, WNT2, WNT7A, WNT9B, WNT10A, WNT3A, WNT16, ACTC1, SLC2A4RG, ACTA2, ACTB, ROCK2, WNT9A, ACTA1, WNT7B, DVL2, DVL3, WNT8B, WNT10B, WNT11, WNT2B, WNT8A, DVL1, ACTG1, ACTG2, ROCK1, CCND1, RHOA

Caption: Schematic diagram showing the RhoA pathway in cryopreservation of dormant murine embryos. The RhoA/ROCK pathway may improve the anti-freezing capacity of embryos, through two signalling pathways: embryonic diapause and non-canonical Wnt signalling.
Paper: RhoA phosphorylation mediated by Rho/RhoA-associated kinase pathway improves the anti-freezing potentiality of murine hatched and diapaused blastocysts. Meichao Gu, et al. Sci Rep. 2017;7:6705. PMC5532275, Figure 3
Pathway figure: Schematic diagram showing the RhoA pathway in cryopreservation of dormant murine embryos
